ADP-5-ethyl-4-methylthiazole-2-carboxylate + H2O <=> 2-(2-Carboxy-4-methylthiazol-5-yl)ethyl phosphate + AMP
KEGG reaction R10711

Equation:
ADP-5-ethyl-4-methylthiazole-2-carboxylate + H2O <=> 2-(2-Carboxy-4-methylthiazol-5-yl)ethyl phosphate + AMP

Compounds:
- H2O (C00001, H2O)
- AMP (C00020, C10H14N5O7P)
- 2-(2-Carboxy-4-methylthiazol-5-yl)ethyl phosphate (C20247, C7H10NO6PS)
- ADP-5-ethyl-4-methylthiazole-2-carboxylate (C20784, C17H22N6O12P2S)

Substrate-product pairs:
- AMP / ADP-5-ethyl-4-methylthiazole-2-carboxylate (RC00002)
- 2-(2-Carboxy-4-methylthiazol-5-yl)ethyl phosphate / ADP-5-ethyl-4-methylthiazole-2-carboxylate (RC00002)

Pathways:
- Thiamine metabolism (map00730)
- Metabolic pathways (map01100)
- Biosynthesis of cofactors (map01240)

Modules:
- Thiamine biosynthesis, archaea, AIR (+ NAD+) => TMP/TPP (M00896)
- Thiamine biosynthesis, plants, AIR (+ NAD+) => TMP/thiamine/TPP (M00897)
- Thiamine biosynthesis, pyridoxal-5P => TMP/thiamine/TPP (M00898)

Comment:
- nudix hydrolase
